Relations of Homo sapiens NIP7 in Comparative Toxicogenomics Database, through Pathway Commons
Gene-to-gene relations here were derived automatically, often by joining two papers through a shared chemical. They need not mean that one gene acts on the other.

NIP7 has its expression controlled by NOG [PMID 27188386].
NIP7 has its state changed by AQP7 [PMID 11972053, 32406909]; AQP9 [PMID 11972053, 19341753, 32406909]; AS3MT [PMID 28537708, 32406909]; CTSL [PMID 23968587, 32406909]; GSTO1 [PMID 16930657, 32406909]; PNP [PMID 12928150, 19248796, 32406909]; SLCO1B1 [PMID 16479312, 32406909].
NIP7 is affected by 17beta-estradiol [PMID 31614463]; 2-methylcholine [PMID 21179406]; Resveratrol [PMID 23557933]; aflatoxin B1 [PMID 27153756]; all-trans-retinoic acid [PMID 33167477]; arsenite(3-) [PMID 32406909]; atrazine [PMID 22378314]; bisphenol A [PMID 29275510]; cobalt dichloride [PMID 19320972, 22202117]; dicrotophos [PMID 28302478]; dioxygen [PMID 24236059]; dorsomorphin [PMID 27188386]; ethyl methanesulfonate [PMID 23649840]; hydrogen peroxide [PMID 20044591]; ivermectin [PMID 32959892]; methyl methanesulfonate [PMID 23649840]; nickel atom [PMID 24768652]; ozone [PMID 35430440]; phenobarbital [PMID 19159669]; ribonucleotide; sodium arsenite [PMID 29319823]; temozolomide [PMID 31758290]; tert-butyl hydroperoxide [PMID 15336504]; trichostatin A [PMID 28542535]; urethane [PMID 28818685].
NIP7 is affected by valproic acid [PMID 23179753, 25979313]; vorinostat [PMID 27188386]; zinc dichloride [PMID 22202117].
NIP7 is in a complex with G3BP1.